# hsa-miR-1253

Organism: Homo sapiens
Source: miRTarBase
Content: experimentally tested microRNA to target interactions; genes are those of the organism named

Repressed targets with strong evidence (1):
- BTK (Bruton tyrosine kinase): ChIP-seq, Immunoblot, Luciferase reporter assay, Western blot (site UCUUGGUUCUACUUCUCUUCUCC); PMID 27756747

Weak evidence from HITS-CLIP, PMID 19536157 (5):
- LRIG2 (leucine rich repeats and immunoglobulin like domains 2)
- SRSF10 (serine and arginine rich splicing factor 10)
- WDR41 (WD repeat domain 41)
- CAMK4 (calcium/calmodulin dependent protein kinase IV)
- RAB40A (RAB40A, member RAS oncogene family)

Weak evidence from HITS-CLIP, PMID 23313552 (7):
KIAA0513, LNPEP, NLK, SLC10A6, STK38, TRAF3IP2, ZNF33A

Weak evidence from HITS-CLIP, PMID 23824327 (17):
- ASH2L (ASH2 like, histone lysine methyltransferase complex subunit)
- BMPR1A (bone morphogenetic protein receptor type 1A)
- CHRDL1 (chordin like 1)
- COLEC12 (collectin subfamily member 12)
- DIP2C (DIP2 acetate--CoA ligase C (putative))
- FAM151B (family with sequence similarity 151 member B)
- IRAG1 (inositol 1,4,5-triphosphate receptor associated 1)
- MGLL (monoglyceride lipase)
- NUDT3 (nudix hydrolase 3)
- OXA1L (OXA1L mitochondrial inner membrane insertase)
- PTPRM (protein tyrosine phosphatase receptor type M)
- SLC43A2 (solute carrier family 43 member 2)
- SRARP (steroid receptor associated and regulated protein)
- TMTC2 (transmembrane O-mannosyltransferase targeting cadherins 2)
- UTP6 (UTP6 small subunit processome component)
- WIPF2 (WAS/WASL interacting protein family member 2)
- ZNF445 (zinc finger protein 445)

Weak evidence from HITS-CLIP, PMID 24906430 (1):
- KIAA0040 (KIAA0040)

Weak evidence from HITS-CLIP, PMID 27418678 (5):
AKAP5, PPM1N, RNF14, WEE1, ZNF774

Weak evidence from PAR-CLIP, PMID 20371350 (20):
ALG14 ARMC12 CDC27 DCAF10 FEM1C FEN1 GPR173 KPNA6 LRRC3C MYL12B PARP1 SCOC SETD5 SULT1B1 SUPT16H SYT9 TMBIM4 TOB2 ZNF85 ZSWIM1

Weak evidence from PAR-CLIP, PMID 21572407 (15):
ANKRD33B, DCAF7, EIF1AX, FYCO1, GATA6, LURAP1L, MED19, PAK2, PPP1CC, RPS6KA3, RRAGD, SKA2, SRP54, WDR81, ZDHHC16

Weak evidence from PAR-CLIP, PMID 22012620 (11):
INTU, SIAH3, CECR2, TRIM56, IGF1R, LEFTY1, G6PC1, TGIF1, TARS1, CSNK2A1, TET3

Weak evidence from PAR-CLIP, PMID 22100165 (15):
ARMH4 ASTN2 CAND1 CEPT1 CYRIB DMRT2 FOXO1 HLA-DOA MTERF4 MYNN NHSL3 PLXNA2 POFUT2 SMYD2 TSPAN15

Weak evidence from PAR-CLIP, PMID 22291592 (1):
- KCNIP2 (potassium voltage-gated channel interacting protein 2)

Weak evidence from PAR-CLIP, PMID 23446348 (12):
- TBC1D13 (TBC1 domain family member 13)
- CRKL (CRK like proto-oncogene, adaptor protein)
- TMEM167A (transmembrane protein 167A)
- MECP2 (methyl-CpG binding protein 2)
- ITM2C (integral membrane protein 2C)
- DAZAP2 (DAZ associated protein 2)
- LZIC (leucine zipper and CTNNBIP1 domain containing)
- MAPRE1 (microtubule associated protein RP/EB family member 1)
- ZNF460 (zinc finger protein 460)
- HMGN2 (high mobility group nucleosomal binding domain 2)
- H3C6 (H3 clustered histone 6)
- SOX4 (SRY-box transcription factor 4)

Weak evidence from PAR-CLIP, PMID 23592263 (49):
ARHGAP1 PIM2 LETMD1 VPS37C NFAT5 ZNF619 CALR SDK1 TAGLN2 MPLKIP SLC25A36 GFRAL PLA2G2D BTBD3 CANX KHSRP KLK10 ALKBH5 ENPP5 UBE2V1 TNPO2 TMEM63A FAM199X RPRM SEC61A1
URM1 USP12P1 ARHGEF6 C8orf33 ZSWIM4 PEDS1 QRFPR TPD52L2 ZBTB35 TRAF6 HRK PSMD11 TGFBR2 RNF11 FOXL2 SLC4A2 PEDS1-UBE2V1 PAQR5 VGLL4 FOXRED2 SEMA7A CCND1 ZNF444 TUBB2A

Weak evidence from PAR-CLIP, PMID 24398324 (6):
BTG2, CTBP1, MED13, RPS6KB1, SFT2D2, ZNF12

Weak evidence from PAR-CLIP, PMID 26701625 (23):
- CALM3 (calmodulin 3)
- CCNB1IP1 (cyclin B1 interacting protein 1)
- CERS2 (ceramide synthase 2)
- COL1A1 (collagen type I alpha 1 chain)
- FKBP4 (FKBP prolyl isomerase 4)
- GATA2 (GATA binding protein 2)
- GPR107 (G protein-coupled receptor 107)
- KCNH2 (potassium voltage-gated channel subfamily H member 2)
- KCNK5 (potassium two pore domain channel subfamily K member 5)
- LUZP1 (leucine zipper protein 1)
- MAPKAPK2 (MAPK activated protein kinase 2)
- NF2 (NF2, moesin-ezrin-radixin like (MERLIN) tumor suppressor)
- PABPN1 (poly(A) binding protein nuclear 1)
- PALD1 (phosphatase domain containing paladin 1)
- PTPA (protein phosphatase 2 phosphatase activator)
- PYCR1 (pyrroline-5-carboxylate reductase 1)
- RBFOX2 (RNA binding fox-1 homolog 2)
- SETD1B (SET domain containing 1B, histone lysine methyltransferase)
- SOWAHC (sosondowah ankyrin repeat domain family member C)
- TOR4A (torsin family 4 member A)
- TRIR (telomerase RNA component interacting RNase)
- TTL (tubulin tyrosine ligase)
- TUBB (tubulin beta class I)

Weak evidence from PAR-CLIP, PMID 27292025 (7):
EIF5AL1 ERGIC1 FIGN GRB10 LRRC75A MDC1 NDUFB11
